MNXR161801: Phospholipid: diacylglycerol acyltransferase (18:1(9Z)/20:5(5Z,8Z,11Z,14Z,17Z)/20:5(5Z,8Z,11Z,14Z,17Z))

Reaction: 1,2-Diacyl-sn-glycerol(18:1(9Z)/20:5(5Z,8Z,11Z,14Z,17Z)) + Phosphatidylethanolamine(22:6(4Z,7Z,10Z,13Z,16Z,19Z)/20:5(5Z,8Z,11Z,14Z,17Z)) = 1-22:6(4Z,7Z,10Z,13Z,16Z,19Z)-2-lysophosphatidylethanolamine + Triacylglycerol (18:1(9Z)/20:5(5Z,8Z,11Z,14Z,17Z)/20:5(5Z,8Z,11Z,14Z,17Z))
Not balanced or not checked.
Compounds:
- 1,2-Diacyl-sn-glycerol(18:1(9Z)/20:5(5Z,8Z,11Z,14Z,17Z)) (MNXM1091549; biggM:12dgr1819Z205n3)
- Phosphatidylethanolamine(22:6(4Z,7Z,10Z,13Z,16Z,19Z)/20:5(5Z,8Z,11Z,14Z,17Z)) (MNXM1093920; biggM:pe226n3205n3)
- 1-22:6(4Z,7Z,10Z,13Z,16Z,19Z)-2-lysophosphatidylethanolamine (MNXM1091658; biggM:1agpe226)
- Triacylglycerol (18:1(9Z)/20:5(5Z,8Z,11Z,14Z,17Z)/20:5(5Z,8Z,11Z,14Z,17Z)) (MNXM1094218; biggM:tag1819Z205n3205n3)

The same reaction in each source database:
- BiGG PLDAGAT_OLE_EPA_EPA_PE_15_c (Phospholipid: diacylglycerol acyltransferase (18:1(9Z)/20:5(5Z,8Z,11Z,14Z,17Z)/20:5(5Z,8Z,11Z,14Z,17Z))): 1-22:6(4Z,7Z,10Z,13Z,16Z,19Z)-2-lysophosphatidylethanolamine + Triacylglycerol (18:1(9Z)/20:5(5Z,8Z,11Z,14Z,17Z)/20:5(5Z,8Z,11Z,14Z,17Z)) = 1,2-Diacyl-sn-glycerol(18:1(9Z)/20:5(5Z,8Z,11Z,14Z,17Z)) + Phosphatidylethanolamine(22:6(4Z,7Z,10Z,13Z,16Z,19Z)/20:5(5Z,8Z,11Z,14Z,17Z))
